# atrolysin A
EC 3.4.24.1
Class: Hydrolases > Acting on peptide bonds (peptidases) > Metalloendopeptidases
Also called: Crotalus atrox metalloendopeptidase a; hemorrhagic toxin a; Crotalus atrox alpha-proteinase; Crotalus atrox proteinase; bothropasin

Reaction:
- Cleavage of Asn3!Gln, His5!Leu, His10!Leu, Ala14!Leu and Tyr16!Leu in insulin B chain
- removes C-terminal Leu from small peptides

Comment:
- A hemorrhagic endopeptidase of 68 kDa, one of six hemorrhagic toxins in the venom of western diamondback rattlesnake. The 60 kDa hemorrhagic toxin 1 of Crotalus ruber ruber shows identical specificity [2]. In peptidase family M12 (astacin family). Related metalloendopeptidases from rattlesnake venoms are EC 3.4.24.41 (atrolysin B), EC 3.4.24.42 (atrolysin C), EC 3.4.24.43 (atroxase), EC 3.4.24.44 (atrolysin E), EC 3.4.24.45 (atrolysin F), EC 3.4.24.46 (adamalysin), EC 3.4.24.47 (horrilysin), and EC 3.4.24.48 (ruberlysin)

History:
- EC 3.4.24.1 created 1972, modified 1986

References:
- Bjarnason JB and Tu AT. Hemorrhagic toxins from Western diamondback rattlesnake (Crotalus atrox) venom: isolation and characterization of five toxins and the role of zinc in hemorrhagic toxin e. Biochemistry 17:3395-404 (1978) PMID:210790
- Mori N et al. Biochemical characterization of hemorrhagic toxins with fibrinogenase activity isolated from Crotalus ruber ruber venom. Arch Biochem Biophys 253:108-21 (1987) PMID:2949699
- Bjarnason JB et al. Studies on the mechanism of hemorrhage production by five proteolytic hemorrhagic toxins from Crotalus atrox venom. Biol Chem Hoppe Seyler 369 Suppl:121-9 (1988) PMID:3060135
- Bjarnason JB and Fox JW. Hemorrhagic toxins from snake venoms. J Toxicol Toxin Rev 7:121-209 (1989)
